Regulated entity: sedoheptulose
Type: small molecule
Organism: Homo sapiens
Identifier: CHEBI:16802

Curated causal relations that act on it:
1. SHPK (Sedoheptulokinase) down-regulates the quantity of sedoheptulose (small molecule) by chemical modification.
  Evidence (PMID 22682222; Homo sapiens): The sedoheptulose kinase CARKL directs macrophage polarization through control of glucose metabolism. CARKL bridges glycolysis and PPP by catalyzing the formation of S7P from sedoheptulose